EC 2.7.3.3: arginine kinase (BRENDA) (part 2 of 11)
Reaction: ATP + L-arginine = ADP + Nomega-phospho-L-arginine

Protein (continued):
- Q4KY22 (fleshy prawn); Penaeus chinensis [Li 2012]
- Q9GYX1; Pachygrapsus marmoratus [Mahon 2008]
- Q9NH47; Neohelice granulata [Mahon 2008]
- Q9NH48 (fragment); Eriocheir sinensis [Mahon 2008]
- Tb09.160.4560 (Q38EV2); Trypanosoma brucei brucei 927 / 4 GUTat10.1 / TREU927 [Voncken 2013]
- Tb09.160.4590 (Q38EU9), Tb09.160.4570 (Q38EV1) (Tb09.160.4590 (Q38EU9): gene TbAK3 or Tb927.9.6290; Tb09.160.4570 (Q38EV1): gene Tb927.9.6230); Trypanosoma brucei brucei 927/4 [Voncken 2013]
- Tb09.160.4590 (Q38EU9), Tb09.160.4570 (Q38EV1), Tb09.160.4560 (Q38EV2) (Tb09.160.4590 (Q38EU9): gene TbAK3 or Tb927.9.6290; Tb09.160.4570 (Q38EV1): gene Tb927.9.6230); Trypanosoma brucei brucei [Voncken 2013]
- W8GJF4 (from Antarctic krill); Euphausia superba [Si 2014]

Reaction and mechanism:
- ATP + L-arginine = ADP + Nomega-phospho-L-arginine (random-order, rapid equilibrium kinetic mechanism); Tetrahymena pyriformis [Michibata 2014]
- ATP + L-arginine = ADP + Nomega-phospho-L-arginine (random-order, rapid-equilibrium kinetic mechanism); Sulfurovum lithotrophicum, Neocaridina denticulata [Suzuki 2013, Suzuki 2014]
- ATP + L-arginine = ADP + Nomega-phospho-L-arginine (rapid equilibrium random mechanism); Apis mellifera [Cheung 1973]
- ATP + L-arginine = ADP + Nomega-phospho-L-arginine (the two-substrate AK kinetics is explained by a random-order, rapid-equilibrium, kinetic mechanism); Myzostoma cirriferum [Yano 2016]

Natural substrates and products:
- ADP + Nomega-phospho-L-Arg -> ATP + L-arginine (the enzyme is a modulator of energetic reserves under starvation stress conditions, activity is post-transcriptionally regulated); Trypanosoma cruzi [Alonso 2001]
- ADP + Nomega-phospho-L-Arg -> ATP + L-arginine (the enzyme is an important component of the energy releasing mechanism in the visual system that has high and fluctuating energy demands); Apis mellifera [Kucharski 1998]
- ATP + D-Arg -> ADP + omega-N-phospho-D-Arg; Sabellastarte spectabilis [Uda 2007]
- ATP + L-Arg -> ADP + Nomega-phospho-L-Arg; Sthenoteuthis oualaniensis [Storey 1977]
- ATP + L-Arg -> ADP + Nomega-phospho-L-Arg (production of high-energy reserves N-phospho-L-Arg in insect muscles); Manduca sexta [Rosenthal 1977]
- ATP + L-Arg -> ADP + Nomega-phospho-L-Arg (the enzyme is involved in the storage of the high-energy phosphate reserve phosphoarginine); Plodia interpunctella [Binder 2001]
- ATP + L-arginine -> ADP + Nomega-phospho-L-arginine; Tribolium castaneum, Frankliniella occidentalis, Macrobrachium nipponense, Daphnia magna, Trypanosoma brucei, Corallium japonicum, Corallium rubrum, Paramecium tetraurelia [Zhang 2020, Dong 2019, Huang 2020, Rao 2020, Adeyemi 2020, Matsuo 2017, Yano 2018]
- ATP + L-arginine <=> ADP + Nomega-phospho-L-arginine; Tetrahymena pyriformis, Caenorhabditis elegans, Myzostoma cirriferum, Teladorsagia circumcincta, Haemonchus contortus, Sulfurovum lithotrophicum, Locusta migratoria manilensis, Euphausia superba, Neocaridina denticulata, Penaeus vannamei, Trypanosoma brucei brucei, Trypanosoma brucei brucei 927/4, Trypanosoma brucei brucei 927 / 4 GUTat10.1 / TREU927, Drosophila melanogaster [Michibata 2014, Fraga 2015, Yano 2016, Umair 2013, Suzuki 2013, Wu 2014, Si 2014, Suzuki 2014, Lopez-Zavala 2013, Voncken 2013, Fang 2014, Bozzato 2020]
- ATP + L-arginine <=> ADP + Nomega-phospho-L-arginine (specific reversible transfer of phosphate); Amphibalanus amphitrite [Zhang 2016]

Substrates and products:
- L-arginine-O-ethyl ester and L-homo-arginine are extremely poor substrates for isoform AK1 with only 3.5% and 2% of the L-arginine reaction rate. L-Nalpha-acetyl-arginine, agmatine, creatine, 4-guanidino butyric acid, N7-methyl-arginine and N7-nitro-arginine are no substrates for isoform AK1. Minor substrates for isoform AK2 are L-Nalpha-acetyl-arginine and 4-guanidino butyric acid with 1.5% and 1.9% of the L-arginine reaction rate, respectively. Agmatine, creatine, L-N7-methyl-arginine and L-N7-nitro-arginine are no substrates for isoform AK2; Ctenocephalides felis [Werr 2009]
- arginine kinase exhibits no detectable activity towards L-ornithine, L-citrulline, or imino-L-ornithine, and only trace activity towards D-arginine; Limulus polyphemus [Clark 2012]
- no activity towards D-arginine, creatine, glycocyamine, and taurocyamine; Ascaris suum [Nagataki 2012]
- no activity with D-arginine, N-acetyl-L-arginine, agmatine, and creatine; Lucilia cuprina [Ilg 2012]
- strictly specific for ATP; Sabella pavonina [Robin 1971]
- very little activity for 9.5 mM D-arginine and no activity for creatine, glycocyamine, and taurocyamine substrates examined at the final substrate concentration of 2.38 mM; Toxocara canis [Wickramasinghe 2007]
- ADP + Nomega-phospho-L-Arg <=> ATP + L-Arg; Lucilia cuprina [Ilg 2012]
- ADP + Nomega-phospho-L-arginine -> ATP + L-arginine; Limulus polyphemus [Pruett 2003]
- ADP + Nomega-phospho-L-arginine <=> ATP + L-arginine; Manduca sexta, Periplaneta americana, Tribolium castaneum, Polybetes pythagoricus [Rosenthal 1977, Brown 2004a, Zhang 2020, Laino 2017]
- ADP + omega-N-phospho-L-Arg <=> ATP + L-arginine (function: five residues predicted to interact with the substrate arginine (S77, Y82, E239, C285 and E328), and five residues predicted to interact with the substrate ADP (R138, R140, R243, R294 and R323). Arginine (or phosphagen) and MgATP (or MgADP), typically exhibit synergistic binding to arginine kinase); Cissites cephalotes [Tanaka 2007]
- ATP + 4-guanidinebutanoic acid -> ADP + N-phospho-4-guanidinobutanoic acid (8% of the activity with L-Arg); Sabella pavonina [Robin 1971]
- ATP + 5-guanidinopentanoic acid -> ADP + N-phospho-5-guanidinopentanoic acid (10% of the activity with L-Arg); Sabella pavonina [Robin 1971]
- ATP + CtsR-L-Arg -> ADP + CtsR-N-phospho-L-Arg (McsB specifically phosphorylates arginine residues in the DNA binding domain of CtsR, thereby impairing its function as a repressor of stress response genes, phosphorylation of CtsR by McsB is sufficient to inhibit the repressor function of CtsR); Bacillus subtilis [Fuhrmann 2009]
- ATP + D-Arg -> ADP + Nomega-phospho-D-Arg (35.2% of the activity with L-Arg); Sabellastarte spectabilis [Uda 2007]
- ATP + D-Arg -> ADP + Nomega-phospho-D-Arg (35.2% relative activity compared to L-Arg); Sabellastarte spectabilis [Uda 2007]
- ATP + D-Arg -> ADP + Nomega-phospho-D-Arg (D-Arg is as active as L-Arg); Sabella pavonina [Robin 1971]
- ATP + D-Arg -> ADP + Nomega-phospho-D-Arg (D-Arg is phosphorylated to a lesser degree); Phormia regina [Baker 1976]
- ATP + D-Arg -> ADP + Nomega-phospho-D-Arg (isoform AK1 shows 7.6% activity with D-arginine compared to L-arginine, isoform AK2 shows 35% activity with D-arginine compared to L-arginine); Sabellastarte spectabilis [Uda 2010]
- ATP + D-Arg -> ADP + Nomega-phospho-D-Arg (no activity); Homarus gammarus, Musca domestica [Virden 1965, Rockstein 1972]
- ATP + D-Arg -> ADP + omega-N-phospho-D-Arg (7.6% of the activity with L-Arg); Sabellastarte spectabilis [Uda 2007]
- ATP + L-Arg -> ADP + Nomega-phospho-L-Arg; Paracentrotus lividus, Drosophila melanogaster, Drosophila simulans, Drosophila hydei, Drosophila bifasciata, Drosophila subobscura, Drosophila ambigua, Drosophila tristis, Zaprionus vittiger, Homarus gammarus, Pecten maximus, Molpadia arenicola, Phormia regina, Musca domestica, Homarus americanus, Panulirus longipes, Hemicentrotus pulcherrimus, Heliocidaris crassispina, Pseudocentrotus depressus, Sagmariasus verreauxi, Sabella pavonina, Corbicula japonica, Trypanosoma brucei, Trypanosoma cruzi, Limulus polyphemus, Plodia interpunctella, Apis mellifera, Solen strictus, Apostichopus japonicus, Manduca sexta, Nautilus pompilius, Octopus vulgaris, Sepioteuthis lessoniana, Anthopleura japonica, Locusta migratoria manilensis, Toxocara canis, Cissites cephalotes, Penaeus vannamei, Penaeus chinensis, Sabellastarte spectabilis, Metapenaeus ensis, Bombyx mori, Locusta migratoria, Phytomonas sp., Phytomonas sp. Jma, Macrobrachium rosenbergii [Ratto 1988, Wallimann 1973, Landon 1972, Virden 1965, Reddy 1991, Seals 1988, Baker 1976, Rockstein 1972, Blethen 1967, Smith 1969, Fujimaki 1978, Uhr 1966, Robin 1975, Suzuki 2003, Pereira 2002, Zhou 1997, Strong 1995, Binder 2001, Kucharski 1998, Suzuki 2002, Strong 1996, Guo 2003, Chamberlin 1997, Yousef 2002, Suzuki 2000]
- ATP + L-Arg -> ADP + Nomega-phospho-L-Arg; further papers [Pereira 2000, Suzuki 1997, Alonso 2001, Wu 2007a, Miranda 2006, Wickramasinghe 2007, Tanaka 2007, Garcia-Orozco 2007, Liu 2006, Tang 2006, Uda 2007, Wang 2009, Liu 2009, Wu 2009, Wu 2011, Clark 2012, Kang 2011, Canepa 2011, Arockiaraj 2011, Tada 2010, Liu 2011, Wu 2012, Li 2013, Li 2012]
- ATP + L-Arg -> ADP + Nomega-phospho-L-Arg (100% activity); Sabellastarte spectabilis [Uda 2007]
- ATP + L-Arg -> ADP + Nomega-phospho-L-Arg (McsB acts exclusively on L-Arg residues); Bacillus subtilis [Fuhrmann 2009]
- ATP + L-Arg -> ADP + Nomega-phospho-L-Arg (highest activity); Ctenocephalides felis [Werr 2009]
- ATP + L-Arg -> ADP + Nomega-phospho-L-Arg (isoforms AK1 and AK2 are primarily active towards L-arginine); Sabellastarte spectabilis [Uda 2010]
- ATP + L-Arg -> ADP + omega-N-phospho-L-Arg; Sabellastarte spectabilis, Anthopleura japonica [Uda 2007, Tada 2008]
- ATP + L-Arg -> ADP + omega-N-phospho-L-Arg (arginine kinase is an allergenic protein); Penaeus vannamei [Garcia-Orozco 2007]
- ATP + L-Arg -> ADP + omega-N-phospho-L-Arg (synergism in substrate binding); Locusta migratoria manilensis [Wu 2008a]
- ATP + L-Arg <=> ADP + Nomega-phospho-L-Arg; Penaeus japonicus, Portunus trituberculatus, Sthenoteuthis oualaniensis, Manduca sexta, Homarus gammarus, Apis mellifera, Penaeus aztecus, Steinernema carpocapsae, Apostichopus japonicus, Strongylocentrotus purpuratus, Isostychopus badonotus, Locusta migratoria manilensis, Penaeus vannamei, Penaeus chinensis, Penaeus monodon, Pandalus borealis, Pleoticus muelleri, Penaeus indicus, Penaeus merguiensis, Penaeus notialis, Limulus polyphemus, Amphioctopus fangsiao, Myxococcus xanthus, Myxococcus xanthus DK 1622, Ascaris suum, Scylla serrata, Abyssogena kaikoi, Ascaris lumbricoides, Toxocara canis, Toxocara vitulorum [Livera 1989, Storey 1977, Rosenthal 1977, Regnouf 1974, Cheung 1973, France 1997, Platzer 1999, Zhang 2006a, Held 2007a, Zhang 2006b, Xia 2007, Zhu 2007, Li 2006, Yao 2009, Sheng 2009, Ortea 2009, Wang 2013a, Shen 2012, Bragg 2012, Nagataki 2012, Shen 2011, Suzuki 2012, Wang 2013b, Kulathunga 2012]
- ATP + L-Arg <=> ADP + Nomega-phospho-L-Arg (strictly specific for ATP); Sabella pavonina [Robin 1971]
- ATP + L-Arg <=> ADP + Nomega-phospho-L-Arg (the enzyme is stereospecific for the L-form over the D-form of its specific substrate arginine); Lucilia cuprina [Ilg 2012]
- ATP + L-Arg <=> ADP + omega-N-phospho-L-Arg (synergism for substrate binding); Toxocara canis [Wickramasinghe 2007]
- ATP + L-arginine -> ADP + Nomega-phospho-L-arginine; Periplaneta americana [Brown 2004b]
- ATP + L-arginine -> ADP + Nomega-phospho-L-arginine (arginine kinase TcAK2 shows marked preferences for L-arginine over D-arginine. Arginine kinase TcAK2 shows no activity with L-Nalpha-acetylarginine and L-canavanine); Tribolium castaneum [Zhang 2020]
- ATP + L-arginine -> ADP + Nomega-phospho-L-arginine (the enzyme is highly stereo specific for L-arginine versus D-arginine); Frankliniella occidentalis [Dong 2019]
- ATP + L-arginine -> ADP + Nomega-phospho-L-arginine (the enzyme is specific for L-arginine. The activities for D-arginine, creatine, glycocyamine and taurocyamine are less than 1% that for l-arginine); Corallium rubrum [Matsuo 2017]
- ATP + L-arginine -> ADP + Nomega-phosphono-L-arginine; Pleocyemata sp., Apostichopus japonicus [Gattis 2004, Guo 2004, Uda 2004]
- ATP + L-arginine -> ADP + Nomega-phosphono-L-arginine (key enzyme in invertebrate energy metabolism); Crassostrea sp. [Fujimoto 2005]
- ATP + L-arginine <=> ADP + Nomega-phospho-L-arginine; Molpadia arenicola, Sabella pavonina, Periplaneta americana, Locusta migratoria manilensis, Polybetes pythagoricus [Seals 1988, Robin 1971, Brown 2004a, Wu 2007b, Laino 2017]
- ATP + L-arginine <=> ADP + Nomega-phospho-L-arginine (arginine kinase TcAK1 shows marked preference for L-arginine over D-arginine); Tribolium castaneum [Zhang 2020]
- ATP + L-arginine <=> ADP + Nomega-phospho-L-arginine (the enzyme is highly specific for L-arginine, reversible transfer of phosphate); Myzostoma cirriferum [Yano 2016]
- ATP + L-arginine <=> ADP + omega-N-phospho-L-arginine; Strongylocentrotus purpuratus, Desulfotalea psychrophila [Held 2007b, Andrews 2008]

References:
[Livera 1989] Livera, W.C.D.; Shimizu, C. Comparison and characterization of arginine kinases purified from the prawn Penaeus japonicus (Kurumaebi) and the swimming crab Portunus trituberculatus (1989), Agric. Biol. Chem., 53, 2377-2386.
[Ratto 1988] Ratto, A.; Christen, R. Purification and characterization of arginine kinase from sea-urchin eggs (1988), Eur. J. Biochem., 173, 667-674.
[Storey 1977] Storey, K.B. Purification and characterization of arginine kinase from the mantle muscle of the squid, Symplectoteuthis oualaniensis. Role of the phosphagen/phosphagen kinase system in a highly aerobic muscle (1977), Arch. Biochem. Biophys., 179, 518-526.
[Rosenthal 1977] Rosenthal, G.A.; Dahlman, D.L.; Robinson, G.W. L-Arginine kinase from tobacco hornworm, Manduca sexta (L.). Purification, properties, and interaction with L-canavanine (1977), J. Biol. Chem., 252, 3679-3683.
[Regnouf 1974] Regnouf, F.; Kassab, R.; Fattoum, A. Primary structure of lobster-muscle arginine kinase. Isolation and characterization of the fragments produced by cyanogen-bromide cleavage (1974), Eur. J. Biochem., 44, 67-79.
[Cheung 1973] Cheung, A.C. Kinetic properties of arginine phosphokinase from honeybees, Apis mellifera L. (Hymenoptera, Apidae) (1973), Arch. Biochem. Biophys., 154, 28-39.
[Wallimann 1973] Wallimann, T.; Eppenberger, H.M. Properties of arginine kinase from Drosophila melanogaster (1973), Eur. J. Biochem., 38, 180-184.
[Landon 1972] Landon, M.F.; Oriol, C. Hydrodynamic properties of lobster arginine kinase (1972), Biochim. Biophys. Acta, 278, 227-232.
[Virden 1965] Virden, R.; Watts, D.C.; Baldwin, E. Adenosine 5‘-triphosphate-arginine phosphotransferase from Lobster muscle: purification and properties (1965), Biochem. J., 94, 536-544.
[Reddy 1991] Reddy, S.R.; Roustan, C.; Benyamin, Y Purification and properties of two molecular forms of arginine kinase from the adductor muscle of the scallop, Pecten maximus (1991), Comp. Biochem. Physiol. B, 99, 387-394.
[Seals 1988] Seals, J.D.; Grossman, S.H. Purification and characterization of arginine kinase from the sea cucumber caudina arenicola (1988), Comp. Biochem. Physiol. B, 89, 701-707.
[Baker 1976] Baker, G.T. Purification and some properties of arginine phosphokinase from the blow fly, Phormia regina (1976), Insect Biochem., 6, 449-456.
[Rockstein 1972] Rockstein, M.; Kumar, S.S. Arginine kinase from the housefly, Musca domestica. Purification and properties (1972), Insect Biochem., 2, 344-352.
[Blethen 1967] Blethen, S.L.; Kaplan, N.O. Purification of arginine kinase from lobster and a study of some factors affecting its reactivation (1967), Biochemistry, 6, 1413-1420.
[Smith 1969] Smith, E.; Morrison, J.F. Kinetic studies on the arginine kinase reaction (1969), J. Biol. Chem., 244, 4224-4234.
[Fujimaki 1978] Fujimaki, H.; Yanagisawa, T. Changes in activities of creatine kinase, arginine kinase and their multienzyme forms during embryonic and larval development of sea urchins (1978), Dev. Growth Differ., 20, 125-131.
[Uhr 1966] Uhr, M.L.; Marcus, F.; Morrison, J.F. Studies on adenosine triphosphate: arginine phosphotransferase. Purification and reaction mechanism (1966), J. Biol. Chem., 241, 5428-5435.
[Robin 1975] Robin, Y.; Guillou, A.; Thoai, N.V. Unspecific arginine kinase of molecular weight 150 000. Amino acid composition, subunit structure and number of substrate binding sites (1975), Eur. J. Biochem., 52, 531-537.
[Robin 1971] Robin, Y.; Klotz, C.; van Thoai, N. Unspecific arginine kinase of molecular weight 150000 (1971), Eur. J. Biochem., 21, 170-178.
[Suzuki 2003] Suzuki, T.; Tomoyuki, T.; Uda, K. Kinetic properties and structural characteristics of an unusual two-domain arginine kinase of the clam Corbicula japonica (2003), FEBS Lett., 533, 95-98.
[Pereira 2002] Pereira, C.A.; Alonso, G.D.; Torres, H.N.; Flawia, M.M. Arginine kinase: a common feature for management of energy reserves in African and American flagellated trypanosomatids (2002), J. Eukaryot. Microbiol., 49, 82-85.
[Zhou 1997] Zhou, G.; Parthasarathy, G.; Somasundaram, T.; Ables, A.; Roy, L.; Strong, S.J.; Ellington, W.R.; Chapman, M.S. Expression, purification from inclusion bodies, and crystal characterization of a transition state analog complex of arginine kinase: a model for studying phosphagen kinases (1997), Protein Sci., 6, 444-449.
[France 1997] France, R.M.; Sellers, D.S.; Grossman, S.H. Purification, characterization, and hydrodynamic properties of arginine kinase from gulf shrimp (Penaeus aztecus) (1997), Arch. Biochem. Biophys., 345, 73-78.
[Strong 1995] Strong, S.J.; Ellington, W.R. Isolation and sequence analysis of the gene for arginine kinase from the chelicerate arthropod, Limulus polyphemus: insights into catalytically important residues (1995), Biochim. Biophys. Acta, 1246, 197-200.
[Platzer 1999] Platzer, E.G.; Wang, W.; Thompson, S.N.; Borchardt, D.B. Arginine kinase and phosphoarginine, a functional phosphagen, in the rhabditoid nematode Steinernema carpocapsae (1999), J. Parasitol., 85, 603-607.
[Binder 2001] Binder, M.; Mahler, V.; Hayek, B.; Sperr, W.R.; Scholler, M.; Prozell, S.; Wiedermann, G.; Valent, P.; Valenta, R.; Duchene, M. Molecular and immunological characterization of arginine kinase from the Indianmeal moth, Plodia interpunctella, a novel cross-reactive invertebrate pan-allergen (2001), J. Immunol., 167, 5470-5477.
[Kucharski 1998] Kucharski, R.; Maleszka, R. Arginine kinase is highly expressed in the compound eye of the honey bee, Apis mellifera (1998), Gene, 211, 343-349.
[Suzuki 2002] Suzuki, T.; Sugimura, N.; Taniguchi, T.; Unemi, Y.; Murata, T.; Hayashida, M.; Yokouchi, K.; Uda, K.; Furukohri, T. Two-domain arginine kinases from the clams Solen strictus and Corbicula japonica: exceptional amino acid replacement of the functionally important D62 by G (2002), Int. J. Biochem. Cell Biol., 34, 1221-1229.
[Strong 1996] Strong, S.J.; Ellington, W.R. Expression of horseshoe crab arginine kinase in Escherichia coli and site-directed mutations of the reactive cysteine peptide (1996), Comp. Biochem. Physiol. B, 113, 809-816.
[Guo 2003] Guo, S.Y.; Guo, Z.; Guo, Q.; Chen, B.Y.; Wang, X.C. Expression, purification, and characterization of arginine kinase from the sea cucumber Stichopus japonicus (2003), Protein Expr. Purif., 29, 230-234.
[Chamberlin 1997] Chamberlin, M.E. Mitochondrial arginine kinase in the midgut of the tobacco hornworm (Manduca sexta) (1997), J. Exp. Biol., 200, 2789-2796.
[Yousef 2002] Yousef, M.S.; Fabiola, F.; Gattis, J.L.; Somasundaram, T.; Chapman, M.S. Refinement of the arginine kinase transition-state analogue complex at 1.2 A resolution: mechanistic insights (2002), Acta Crystallogr. Sect. D, 58, 2009-2017.
[Suzuki 2000] Suzuki, T.; Fukuta, H.; Nagato, H.; Umekawa, M. Arginine kinase from Nautilus pompilius, a living fossil. Site-directed mutagenesis studies on the role of amino acid residues in the Guanidino specificity region (2000), J. Biol. Chem., 275, 23884-23890.
[Pereira 2000] Pereira, C.A.; Alonso, G.D.; Paveto, M.C.; Iribarren, A.; Cabanas, M.L.; Torres, H.N.; Flawia, M.M. Trypanosoma cruzi arginine kinase characterization and cloning. A novel energetic pathway in protozoan parasites (2000), J. Biol. Chem., 275, 1495-1501.
[Suzuki 1997] Suzuki, T.; Kawasaki, Y.; Furukohri, T. Evolution of phosphagen kinase. Isolation, characterization and cDNA-derived amino acid sequence of two-domain arginine kinase from the sea anemone Anthopleura japonicus (1997), Biochem. J., 328, 301-306.
[Alonso 2001] Alonso, G.D.; Pereira, C.A.; Remedi, M.S.; Paveto, M.C.; Cochella, L.; Ivaldi, M.S.; Gerez de Burgos, N.M.; Torres, H.N.; Flawia, M.M. Arginine kinase of the flagellated protozoan Trypanosoma cruzi. Regulation of its expression and catalytic activity (2001), FEBS Lett., 498, 22-25.
[Brown 2004a] Brown, A.E.; France, R.M.; Grossman, S.H. Purification and characterization of arginine kinase from the American cockroach (Periplaneta americana) (2004), Arch. Insect Biochem. Physiol., 56, 51-60.
[Brown 2004b] Brown, A.E.; Grossman, S.H. The mechanism and modes of inhibition of arginine kinase from the cockroach (Periplaneta americana) (2004), Arch. Insect Biochem. Physiol., 57, 166-177.
[Gattis 2004] Gattis, J.L.; Ruben, E.; Fenley, M.O.; Ellington, W.R.; Chapman, M.S. The active site cysteine of arginine kinase: structural and functional analysis of partially active mutants (2004), Biochemistry, 43, 8680-8689.
[Guo 2004] Guo, Q.; Zhao, F.; Guo, S.Y.; Wang, X. The tryptophane residues of dimeric arginine kinase: roles of Trp-208 and Trp-218 in active site and conformation stability (2004), Biochimie, 86, 379-386.
[Fujimoto 2005] Fujimoto, N.; Tanaka, K.; Suzuki, T. Amino acid residues 62 and 193 play the key role in regulating the synergism of substrate binding in oyster arginine kinase (2005), FEBS Lett., 579, 1688-1692.
[Pruett 2003] Pruett, P.S.; Azzi, A.; Clark, S.A.; Yousef, M.S.; Gattis, J.L.; Somasundaram, T.; Ellington, W.R.; Chapman, M.S. The putative catalytic bases have, at most, an accessory role in the mechanism of arginine kinase (2003), J. Biol. Chem., 278, 26952-26957.
[Uda 2004] Uda, K.; Suzuki, T. Role of amino acid residues on the GS region of Stichopus arginine kinase and Danio creatine kinase (2004), Protein J., 23, 53-64.
[Zhang 2006a] Zhang, J.W.; Guo, Q.; Zhao, T.J.; Liu, T.T.; Wang, X.C. Two fused proteins combining Stichopus japonicus arginine kinase and rabbit muscle creatine kinase (2006), Biochemistry (Moscow), 71, 983-988.
[Wu 2007a] Wu, Q.Y.; Li, F.; Zhu, W.J.; Wang, X.Y. Cloning, expression, purification, and characterization of arginine kinase from Locusta migratoria manilensis (2007), Comp. Biochem. Physiol. B Biochem. Mol. Biol., 148, 355-362.
[Held 2007a] Held, B.C.; Wright-Weber, B.; Grossman, S.H. Kinetic analysis of two purified forms of arginine kinase: absence of cooperativity in substrate binding of dimeric phosphagen kinase (2007), Comp. Biochem. Physiol. B Biochem. Mol. Biol., 148, 6-13.
[Miranda 2006] Miranda, M.R.; Canepa, G.E.; Bouvier, L.A.; Pereira, C.A. Trypanosoma cruzi: Oxidative stress induces arginine kinase expression (2006), Exp. Parasitol., 114, 341-344.
[Wickramasinghe 2007] Wickramasinghe, S.; Uda, K.; Nagataki, M.; Yatawara, L.; Rajapakse, R.P.; Watanabe, Y.; Suzuki, T.; Agatsuma, T. Toxocara canis: molecular cloning, characterization, expression and comparison of the kinetics of cDNA-derived arginine kinase (2007), Exp. Parasitol., 117, 124-132.
[Tanaka 2007] Tanaka, K.; Ichinari, S.; Iwanami, K.; Yoshimatsu, S.; Suzuki, T. Arginine kinase from the beetle Cissites cephalotes (Olivier). Molecular cloning, phylogenetic analysis and enzymatic properties (2007), Insect Biochem. Mol. Biol., 37, 338-345.
[Garcia-Orozco 2007] Garcia-Orozco, K.D.; Aispuro-Hernandez, E.; Yepiz-Plascencia, G.; Calderon-de-la-Barca, A.M.; Sotelo-Mundo, R.R. Molecular characterization of arginine kinase, an allergen from the shrimp Litopenaeus vannamei (2007), Int. Arch. Allergy Immunol., 144, 23-28.
[Zhang 2006b] Zhang, J.W.; Zhao, T.J.; Wang, S.L.; Guo, Q.; Liu, T.T.; Zhao, F.; Wang, X.C. The roles of C-terminal loop residues of dimeric arginine kinase from sea cucumber Stichopus japonicus in catalysis, specificity and structure (2006), Int. J. Biol. Macromol., 38, 203-210.
[Liu 2006] Liu, W.Q.; Rao, X.M.; Yu, Z.H. Alkaline unfolding and salt-induced folding of arginine kinase from shrimp Feneropenaeus chinensis under high pH conditions (2006), Int. J. Biol. Macromol., 38, 211-215.
[Tang 2006] Tang, H.M.; Yang, Y.Y.; Zhang, S.F. Effects of aspartic acid and potassium chloride on arginine kinase from shrimp (2006), Int. J. Biol. Macromol., 40, 15-21.
[Xia 2007] Xia, Y.; Park, Y.D.; Mu, H.; Zhou, H.M.; Wang, X.Y.; Meng, F.G. The protective effects of osmolytes on arginine kinase unfolding and aggregation (2007), Int. J. Biol. Macromol., 40, 437-443.
[Zhu 2007] Zhu, W.J.; Li, M.; Wang, X.Y. Chemical modification studies on arginine kinase: Essential cysteine and arginine residues at the active site (2007), Int. J. Biol. Macromol., 41, 564-571.
[Uda 2007] Uda, K.; Suzuki, T. A novel arginine kinase with substrate specificity towards D-arginine (2007), Protein J., 26, 281-291.
[Li 2006] Li, M.; Wang, X.Y.; Bai, J.G. Purification and characterization of arginine kinase from locust (2006), Protein Pept. Lett., 13, 405-410.
[Wu 2007b] Wu, Q.; Li, F.; Zhu, W.; Wang, X. Cloning, expression, purification, and characterization of arginine kinase from Locusta migratoria manilensis (2007), Comp. Biochem. Physiol. B, 148B, 355-362.
[Held 2007b] Held, B.C.; Wright-Weber, B.; Grossman, S.H. Kinetic analysis of two purified forms of arginine kinase: Absence of cooperativity in substrate binding of dimeric phosphagen kinase (2007), Comp. Biochem. Physiol. B, 148B, 6-13.
[Andrews 2008] Andrews, L.D.; Graham, J.; Snider, M.J.; Fraga, D. Characterization of a novel bacterial arginine kinase from Desulfotalea psychrophila (2008), Comp. Biochem. Physiol. B, 150, 312-319.
[Wu 2008a] Wu, Q.Y.; Li, F.; Wang, X.Y. Evidence that amino-acid residues are responsible for substrate synergism of locust arginine kinase (2008), Insect Biochem. Mol. Biol., 38, 59-65.
[Tada 2008] Tada, H.; Nishimura, Y.; Suzuki, T. Cooperativity in the two-domain arginine kinase from the sea anemone Anthopleura japonicus (2008), Int. J. Biol. Macromol., 42, 46-51.
[Mahon 2008] Mahon, B.C.; Neigel, J.E. Utility of arginine kinase for resolution of phylogenetic relationships among Brachyuran genera and families (2008), Mol. Phylogenet. Evol., 48, 718-727.
[Wang 2009] Wang, J.S.; Zheng, Z.L.; Lei, J.; Pan, J.C.; Zou, G.L. Cloning, expression, characterization and phylogenetic analysis of arginine kinase from greasyback shrimp (Metapenaeus ensis) (2009), Comp. Biochem. Physiol. B, 153, 268-274.
[Yao 2009] Yao, C.L.; Ji, P.F.; Kong, P.; Wang, Z.Y.; Xiang, J.H. Arginine kinase from Litopenaeus vannamei: cloning, expression and catalytic properties (2009), Fish Shellfish Immunol., 26, 553-558.
[Werr 2009] Werr, M.; Cramer, J.; Ilg, T. Identification and characterization of two arginine kinases from the parasitic insect Ctenocephalides felis (2009), Insect Biochem. Mol. Biol., 39, 634-645.
[Liu 2009] Liu, Z.; Xia, L.; Wu, Y.; Xia, Q.; Chen, J.; Roux, K.H. Identification and characterization of an arginine kinase as a major allergen from silkworm (Bombyx mori) larvae (2009), Int. Arch. Allergy Immunol., 150, 8-14.
[Wu 2009] Wu, X.Q.; Zhu, W.J.; Lue, Z.R.; Xia, Y.; Yang, J.M.; Zou, F.; Wang, X.Y. The effect of rutin on arginine kinase: inhibition kinetics and thermodynamics merging with docking simulation (2009), Int. J. Biol. Macromol., 44, 149-155.
[Sheng 2009] Sheng, Q.; Lu, Z.R.; Mu, H.; Zou, H.C.; Zou, F.; Yao, S.J. The effect of Ag+ on arginine kinase: inhibition kinetics (2009), J. Biomol. Struct. Dyn., 27, 59-64.
[Ortea 2009] Ortea, I.; Canas, B.; Gallardo, J.M. Mass spectrometry characterization of species-specific peptides from arginine kinase for the identification of commercially relevant shrimp species (2009), J. Proteome Res., 8, 5356-5362.
[Fuhrmann 2009] Fuhrmann, J.; Schmidt, A.; Spiess, S.; Lehner, A.; Turgay, K.; Mechtler, K.; Charpentier, E.; Clausen, T. McsB is a protein arginine kinase that phosphorylates and inhibits the heat-shock regulator CtsR (2009), Science, 324, 1323-1327.
[Wu 2011] Wu, Q.Y.; Li, F.; Wang, X.Y.; Chen, Z.J. Impact of inter-subunit interactions on the dimeric arginine kinase activity and structural stability (2011), Arch. Biochem. Biophys., 512, 61-68.
[Clark 2012] Clark, S.A.; Davulcu, O.; Chapman, M.S. Crystal structures of arginine kinase in complex with ADP, nitrate, and various phosphagen analogs (2012), Biochem. Biophys. Res. Commun., 427, 212-217.
[Kang 2011] Kang, L.; Shi, H.; Liu, X.; Zhang, C.; Yao, Q.; Wang, Y.; Chang, C.; Shi, J.; Cao, J.; Kong, J.; Chen, K. Arginine kinase is highly expressed in a resistant strain of silkworm (Bombyx mori, Lepidoptera): Implication of its role in resistance to Bombyx mori nucleopolyhedrovirus (2011), Comp. Biochem. Physiol. B, 158, 230-234.
[Canepa 2011] Canepa, G.E.; Carrillo, C.; Miranda, M.R.; Saye, M.; Pereira, C.A. Arginine kinase in Phytomonas, a trypanosomatid parasite of plants (2011), Comp. Biochem. Physiol. B, 160, 40-43.
[Arockiaraj 2011] Arockiaraj, J.; Vanaraja, P.; Easwvaran, S.; Singh, A.; Alinejaid, T.; Othman, R.Y.; Bhassu, S. Gene profiling and characterization of arginine kinase-1 (MrAK-1) from freshwater giant prawn (Macrobrachium rosenbergii) (2011), Fish Shellfish Immunol., 31, 81-89.
[Tada 2010] Tada, H.; Suzuki, T. Cooperativity in the two-domain arginine kinase from the sea anemone Anthopleura japonicus. II. Evidence from site-directed mutagenesis studies (2010), Int. J. Biol. Macromol., 47, 250-254.
[Liu 2011] Liu, N.; Wang, J.S.; Wang, W.D.; Pan, J.C. The interaction between residues 62 and 193 play a key role in activity and structural stability of arginine kinase (2011), Int. J. Biol. Macromol., 49, 402-408.
[Wu 2012] Wu, Q.Y.; Li, F.; Wang, X.Y.; Xu, K.L. Evidence that the amino acid residue Ile121 is involved in arginine kinase activity and structural stability (2012), Int. J. Biol. Macromol., 51, 369-377.
[Li 2013] Li, F.; Wu, Q.Y.; Wang, X.Y. The amino acid residue L113 is involved in arginine kinase activity and structural stability (2013), Int. J. Biol. Macromol., 52, 198-205.
[Wang 2013a] Wang, W.D.; Wang, J.S.; Shi, Y.L.; Zhang, X.C.; Pan, J.C.; Zou, G.L. Mutation of residue arginine 330 of arginine kinase results in the generation of the oxidized form more susceptible (2013), Int. J. Biol. Macromol., 54, 238-243.
[Shen 2012] Shen, H.W.; Cao, M.J.; Cai, Q.F.; Ruan, M.M.; Mao, H.Y.; Su, W.J.; Liu, G.M. Purification, cloning, and immunological characterization of arginine kinase, a novel allergen of Octopus fangsiao (2012), J. Agric. Food Chem., 60, 2190-2199.
[Bragg 2012] Bragg, J.; Rajkovic, A.; Anderson, C.; Curtis, R.; Van Houten, J.; Begres, B.; Naples, C.; Snider, M.; Fraga, D.; Singer, M. Identification and characterization of a putative arginine kinase homolog from Myxococcus xanthus required for fruiting body formation and cell differentiation (2012), J. Bacteriol., 194, 2668-2676.
[Nagataki 2012] Nagataki, M.; Uda, K.; Jarilla, B.R.; Tokuhiro, S.; Wickramasinghe, S.; Suzuki, T.; Blair, D.; Agatsuma, T. Molecular and catalytic properties of an arginine kinase from the nematode Ascaris suum (2012), J. Helminthol., 86, 276-286.
[Uda 2010] Uda, K.; Matumoto, A.; Suzuki, T. Identification of the key amino acid residues in Sabellastarte arginine kinase for distinguishing chiral guanidino substrates (d- and l-arginine) (2010), J. Mol. Catal. B, 64, 75-80.
[Shen 2011] Shen, Y.; Cao, M.J.; Cai, Q.F.; Su, W.J.; Yu, H.L.; Ruan, W.W.; Liu, G.M. Purification, cloning, expression and immunological analysis of Scylla serrata arginine kinase, the crab allergen (2011), J. Sci. Food Agric., 91, 1326-1335.
[Suzuki 2012] Suzuki, T.; Yamamoto, K.; Tada, H.; Uda, K. Cold-adapted features of arginine kinase from the deep-sea clam Calyptogena kaikoi (2012), Mar. Biotechnol., 14, 294-303.
[Wang 2013b] Wang, J.; Yang, K.; Zhang, X. Characterization of the interaction between arginine kinase and siRNA (2013), Mar. Biotechnol., 15, 368-374.
[Kulathunga 2012] Kulathunga, D.G.; Wickramasinghe, S.; Rajapakse, R.P.; Yatawara, L.; Jayaweera, W.R.; Agatsuma, T. Immunolocalization of arginine kinase (AK) in Toxocara canis, Toxocara vitulorum, and Ascaris lumbricoides (2012), Parasitol. Res., 111, 663-671.
[Ilg 2012] Ilg, T.; Werr, M. Arginine kinase of the sheep blowfly Lucilia cuprina: Gene identification and characterization of the native and recombinant enzyme (2012), Pestic. Biochem. Physiol., 102, 115-123.
[Li 2012] Li, H.L.; Zhou, S.M.; Park, D.; Jeong, H.O.; Chung, H.Y.; Yang, J.M.; Meng, F.G.; Hu, W.J. Deceleration of arginine kinase refolding by induced helical structures (2012), Protein J., 31, 267-274.
[Michibata 2014] Michibata, J.; Okazaki, N.; Motomura, S.; Uda, K.; Fujiwara, S.; Suzuki, T. Two arginine kinases of Tetrahymena pyriformis: characterization and localization (2014), Comp. Biochem. Physiol. B, 171, 34-41.
[Fraga 2015] Fraga, D.; Aryal, M.; Hall, J.E.; Rae, E.; Snider, M. Characterization of the arginine kinase isoforms in Caenorhabditis elegans (2015), Comp. Biochem. Physiol. B, 187, 85-101.
[Yano 2016] Yano, D.; Mimura, S.; Uda, K.; Suzuki, T. Arginine kinase from Myzostoma cirriferum, a basal member of annelids (2016), Comp. Biochem. Physiol. B, 198, 73-78.
[Umair 2013] Umair, S.; Knight, J.S.; Bland, R.J.; Simpson, H.V. Molecular and biochemical characterisation of arginine kinases in Haemonchus contortus and Teladorsagia circumcincta (2013), Exp. Parasitol., 134, 362-367.
[Suzuki 2013] Suzuki, T.; Soga, S.; Inoue, M.; Uda, K. Characterization and origin of bacterial arginine kinases (2013), Int. J. Biol. Macromol., 57, 273-277.
[Wu 2014] Wu, Q.Y.; Guo, H.Y.; Geng, H.L.; Ru, B.M.; Cao, J.; Chen, C.; Zeng, L.Y.; Wang, X.Y.; Li, F.; Xu, K.L. T273 plays an important role in the activity and structural stability of arginine kinase (2014), Int. J. Biol. Macromol., 63, 21-28.
[Si 2014] Si, Y.X.; Song, J.J.; Fang, N.Y.; Wang, W.; Wang, Z.J.; Yang, J.M.; Qian, G.Y.; Yin, S.J.; Park, Y.D. Purification, characterization, and unfolding studies of arginine kinase from Antarctic krill (2014), Int. J. Biol. Macromol., 67, 426-432.
[Suzuki 2014] Suzuki, T.; Kanou, Y. Two distinct arginine kinases in Neocaridina denticulate: psychrophilic and mesophilic enzymes (2014), Int. J. Biol. Macromol., 67, 433-438.
[Lopez-Zavala 2013] Lopez-Zavala, A.A.; Garcia-Orozco, K.D.; Carrasco-Miranda, J.S.; Sugich-Miranda, R.; Velazquez-Contreras, E.F.; Criscitiello, M.F.; Brieba, L.G.; Rudino-Pinera, E.; Sotelo-Mundo, R.R. Crystal structure of shrimp arginine kinase in binary complex with arginine-a molecular view of the phosphagen precursor binding to the enzyme (2013), J. Bioenerg. Biomembr., 45, 511-518.
[Zhang 2016] Zhang, G.; Yan, G.; Yang, X.; Wong, Y.; Sun, J.; Zhang, Y.; He, L.; Xu, Y.; Qian, P. Characterization of arginine kinase in the barnacle Amphibalanus amphitrite and its role in the larval settlement (2016), J. Exp. Zool. B, 326, 237-249.
[Voncken 2013] Voncken, F.; Gao, F.; Wadforth, C.; Harley, M.; Colasante, C. The phosphoarginine energy-buffering system of Trypanosoma brucei involves multiple arginine kinase isoforms with different subcellular locations (2013), PLoS ONE, 8, e65908.
[Fang 2014] Fang, N.; Lee, J.; Yin, S.; Wang, W.; Wang, Z.; Yang, J.; Qian, G.; Si, Y.; Park, Y. Effects of osmolytes on arginine kinase from Euphausia superba: A study on thermal denaturation and aggregation (2014), Process Biochem., 49, 936-947.
[Zhang 2020] Zhang, N.; Jiang, H.; Meng, X.; Qian, K.; Liu, Y.; Song, Q.; Stanley, D.; Wu, J.; Park, Y.; Wang, J. Broad-complex transcription factor mediates opposing hormonal regulation of two phylogenetically distant arginine kinase genes in Tribolium castaneum (2020), Commun. Biol., 3, 631 .
[Dong 2019] Dong, F.; Zhang, N.; Xie, Z.; Meng, X.; Qian, K.; Ji, C.; Lu, M.; Du, Y.; Wang, J. Characterization and in vitro expression of arginine kinase gene in the invasive western flower thrips, Frankliniella occidentalis (2019), Comp. Biochem. Physiol. B, 229, 51-57 .
[Huang 2020] Huang, Y.; Wu, D.; Li, Y.; Chen, Q.; Zhao, Y. Characterization and expression of arginine kinase 2 from Macrobrachium nipponense in response to salinity stress (2020), Dev. Comp. Immunol., 113, 103804 .
[Bozzato 2020] Bozzato, A.; Romoli, O.; Polo, D.; Baggio, F.; Mazzotta, G.; Triolo, G.; Myers, M.; Sandrelli, F. Arginine kinase interacts with 2MIT and is involved in Drosophila melanogaster short-term memory (2020), J. Insect Physiol., 127, 104118 .
[Rao 2020] Rao, Z.; Kim, S.Y.; Li, X.; Kim, D.S.; Kim, Y.J.; Park, J.H. Insight into structural aspects of histidine 284 of Daphnia magna arginine kinase (2020), Mol. Cells, 43, 784-792 .
[Adeyemi 2020] Adeyemi, O.S.; Arowolo, A.T.; Hetta, H.F.; Al-Rejaie, S.; Rotimi, D.; Batiha, G.E. Apoferritin and apoferritin-capped metal nanoparticles inhibit arginine kinase of Trypanosoma brucei (2020), Molecules, 25, 3432 .
[Laino 2017] Laino, A.; Lopez-Zavala, A.A.; Garcia-Orozco, K.D.; Carrasco-Miranda, J.S.; Santana, M.; Stojanoff, V.; Sotelo-Mundo, R.R.; Garcia, C.F. Biochemical and structural characterization of a novel arginine kinase from the spider Polybetes pythagoricus (2017), PeerJ, 5, e3787 .
[Matsuo 2017] Matsuo, T.; Yano, D.; Uda, K.; Iwasaki, N.; Suzuki, T. Arginine kinases from the precious corals Corallium rubrum and Paracorallium japonicum presence of two distinct arginine kinase gene lineages in Cnidarians (2017), Protein J., 36, 502-512 .
[Yano 2018] Yano, D.; Suzuki, T. Kinetic analyses of the substrate inhibition of Paramecium arginine kinase (2018), Protein J., 37, 581-588 .